Mrps18b (MGI:MGI:1914223)
Organism: Mus musculus
Type: Gene Ontology causal activity model

Other statements:
- Mrps18b (located in mitochondrion) [high throughput direct assay: PMID 18614015]